Candidate Homo sapiens genes, from OCR of the figure and alias matching: MT1JP, NCAPG2, TLR1, TLR2, TLR3, TLR4, TLR5, TLR6, TLR7, TLR8, TLR9, TLR10, MIR21, ACOD1, PFKM, ATP8A2, HIF1A, IL1A, IL1B

Caption: Modulation of bioenergetic pathways by M. tuberculosis: M. tuberculosis induces robust glycolysis in myeloid cells by increasing the uptake of glucose via TLR signaling. This also promotes accumulation of lactate, which is used by the pathogen to generate energy. Lactate also hinders M. tuberculosis growth. In response to this, M. tuberculosis induces expression of miR-21, that regulates the expression of phosphofructokinase-M (PFK-M). M. tuberculosis regulates host TCA cycle by promoting the expression of Irg1, which inhibits SDH. This metabolic control attenuates the expression of pro-inflammatory cytokine, such as IL-1β
Paper: Influence of cell bioenergetics on host-pathogen interaction in the lung. Gaurav Kumar Lohia, et al. Front Immunol. 2025;16(NA). PMC12003392, F1
Pathway figure: Bioenergetic pathways by M
